# cis-zeatin synthase (3-hydroxy-3-methylglutaryl-CoA transporter, ?, UniProt Z0Z000)

Organism: not recorded

## Function
3-hydroxy-3-methylglutaryl-CoA transporter is a predicted transporter localized to the mitochondria inner membrane that is theorized to import 3-hydroxy-3-methylglutaryl-CoA into the mitochondrial matrix from the cytosol.

## Reactions catalysed
cis-zeatin riboside + Water => Cis-zeatin + D-ribofuranose